# AML_TRIPLETS
Organism: Homo sapiens
SIGNOR pathway: SIGNOR-AML_TRIPLETS

Causal relations, from stimulus to outcome:
- FLT3 (Receptor-type tyrosine-protein kinase FLT3) [receptor] up-regulates the activity of ERK1/2 (protein family) (indirect).
  Evidence (PMID 30552988; Homo sapiens): Oncogenic, constitutively active mutants of FLT3 are known to be expressed in acute myeloid leukemia and to correlate with poor prognosis. Activation of the receptor mediates cell survival, cell proliferation and differentiation of cells. Several of the signal transduction pathways downstream of FLT3 have been shown to include various members of the SRC family of kinases (SFKs). They are involved in regulating the activity of RAS/ERK pathways through the scaffolding protein GAB2 and the adaptor protein SHC.
- FLT3 [receptor] up-regulates the activity of PTPN11 by binding; regulator modified by phosphorylation:Tyr599.
  Evidence (PMID 16684964; Mus musculus, 32D cell): Y599 was additionally found to interact with the protein tyrosine phosphatase SHP2 in a phosphorylation-dependent manner. As Y599F-Flt3-32D was unable to associate with and to phosphorylate SHP2 and since silencing of SHP2 in WT-Flt3-expressing cells mimicked the Y599F-Flt3 phenotype, we hypothesize that recruitment of SHP2 to pY599 contributes to FL-mediated Erk activation and proliferation.
- FLT3 [receptor] up-regulates the activity of AKT (protein family) (indirect).
  Evidence (PMID 16266983; Homo sapiens): We show that the presence of Flt3-ITD constitutively activates Akt (PKB), a key serine-threonine kinase within the phosphatidylinositol 3-kinase pathway.
- FLT3 [receptor] represses the expression of CEBPA [nuclear factor] by transcriptional regulation (indirect).
  Evidence (PMID 16146838; Homo sapiens): Oncogenic mutations of Flt3 also result in the activation of aberrant signaling pathways, including strong activation of STAT5, induction of STAT target genes, and repression of myeloid transcription factors c/EBP-3 and Pu.1.
- FLT3 [receptor] up-regulates the activity of STAT5A [nuclear factor] by phosphorylation at Tyr694 (LAKAVDGyVKPQIKQ).
  Evidence (PMID 17356133; Mus musculus, 32D cell): in vitro kinase assays revealed that STAT5 is a direct target of Flt3
- NPM1 (Nucleophosmin) up-regulates the activity of CDKN2A by binding.
  Evidence (PMID 16199867; Mus musculus): The Arf-NPM interaction seems to be critical in regulating the stability of both proteins. Arf, in fact, induces polyubiquitination and degradation of NPM and inhibits its effects on ribogenesis (18). NPM, instead, protects Arf from degradation and, surprisingly, antagonizes its ability to inhibit cell division
- NPM1 up-regulates the quantity of FBXW7 by binding.
  Evidence (PMID 18625840; Mus musculus, MEF cell): We report here that NPM regulates turnover of the c-Myc oncoprotein by acting on the F-box protein Fbw7 , a component of the E3 ligase complex involved in the ubiquitination and proteasome degradation of c-Myc. NPM was required for nucleolar localization and stabili- zation of Fbw7
- NPM1 represses the expression of HOXA9 [nuclear factor] by transcriptional regulation.
  Evidence (PMID 30205049; Homo sapiens): In AML cells, NPM1 mutations result in abnormal cytoplasmic localization of the mutant protein (NPM1c); however, it is unknown whether NPM1c is required to maintain the leukemic state. Here, we show that loss of NPM1c from the cytoplasm, either through nuclear relocalization or targeted degradation, results in immediate downregulation of homeobox (HOX) genes followed by differentiation.
- DNMT3A (DNA (cytosine-5)-methyltransferase 3A) represses the expression of MEIS1 [nuclear factor] by transcriptional regulation (indirect).
  Evidence (PMID 28288143; Homo sapiens): Our results indicate that, in the absence of mixed lineage leukemia fusions, an alternative pathway for engaging an oncogenic MEIS1-dependent transcriptional program can be mediated by DNMT3A mutations.Under these circumstances, those AML patients carrying the alteration in the DNA methyltransferase would undergo a hypomethylation event at the MEIS1 promoter that would lead to the overexpression of this key oncogene in leukemia.
- DNMT3A represses the expression of CCND1 [nuclear factor] by transcriptional regulation (indirect).
  Evidence (PMID 19786833; Homo sapiens): Based on one of these publications, we here showed that the interaction of Dnmt3a with c-myc promote the specific methylation of CG dinucleotides localized in c-myc boxes of promoter regions of CDKN2a, CCND1 and TIMP2 genes. Acellular experiments corroborated and complemented these results by revealing that the specificity of consensus sequence for DNA methylation of Dnmt3a is increased in presence of c-myc.
- PTPN11 (Tyrosine-protein phosphatase non-receptor type 11) up-regulates the activity of NRAS by dephosphorylation at Tyr32 (QNHFVDEyDPTIEDS).
  Evidence (PMID 26617336; Homo sapiens, HEK-293 cell): Here we identify SHP2 as the ubiquitously expressed tyrosine phosphatase that preferentially binds to and dephosphorylates Ras to increase its association with Raf and activate downstream proliferative Ras/ERK/MAPK signalling.
- CDKN2A (Tumor suppressor ARF) stabilizes TP53 [nuclear factor] (indirect).
  Evidence (PMID 12091906; Homo sapiens): P14/p19 ARF functions by antagonizing MDM2 and thereby stabilizing p53 (refs. 17,18). Thus, loss of p14/p19ARF impairs p53-mediated growth arrest and/or apoptosis in response to activated oncogenes
- FBXW7 (F-box/WD repeat-containing protein 7) down-regulates the quantity of MYC [nuclear factor] by ubiquitination; acting in SCF-FBW7.
  Evidence (PMID 20852628; Homo sapiens): We now show that the F-box protein Fbw7 interacts with and thereby destabilizes c-Myc in a manner dependent on phosphorylation of MB1. Whereas wild-type Fbw7 promoted c-Myc turnover in cells, an Fbw7 mutant lacking the F-box domain delayed it.
- FBXW7 destabilizes MYC [nuclear factor] by ubiquitination; target modified by phosphorylation:Ser62.
  Evidence (PMID 15103331; Homo sapiens, HEK-293 cell): We now show that the F-box protein Fbw7 interacts with and thereby destabilizes c-Myc in a manner dependent on phosphorylation of MB1
- ERK1/2 (protein family: MAPK3, MAPK1) stabilizes BCL2 by phosphorylation at Ser87 (AAAGPALsPVPPVVH), Thr56 (FSSQPGHtPHPAASR).
  Evidence (PMID 10669763; Homo sapiens, HeLa cell): The results of this study reveal the following novel findings: destruction of the three putative MAP kinase sites at positions 56, 74, and 87 results in ubiquitination and subsequent degradation of the protein. Progressive inactivation of these MAP kinase sites revealed that Bcl-2 stability is mainly regulated by phosphorylation at Thr74 and Ser87, with Ser87 phosphorylation playing a predominant role. TNF-α or the MAP kinase-specific inhibitor PD98059 diminishes Ser87 phosphorylation of Bcl-2 in vivo, while activated ERK2 induces phosphorylation of Bcl-2 in vivo and in vitro.
  Evidence (PMID 10669763; Homo sapiens): The results of this study reveal the following novel findings: destruction of the three putative MAP kinase sites at positions 56, 74, and 87 results in ubiquitination and subsequent degradation of the protein. Progressive inactivation of these MAP kinase sites revealed that Bcl-2 stability is mainly regulated by phosphorylation at Thr74 and Ser87.
- ERK1/2 (protein family) stabilizes MYC [nuclear factor] by phosphorylation at Ser62 (LLPTPPLsPSRRSGL).
  Evidence (PMID 11018017; Rattus norvegicus, embryonic fibroblast): Phosphorylation of Ser 62 is required for Ras-induced stabilization of Myc, likely mediated through the action of ERK.
- ERK1/2 (protein family) down-regulates ETV6 [nuclear factor] by phosphorylation at Ser213 (DNMIRRLsPAERAQG).
  Evidence (PMID 15060146; Mus musculus, NIH-3T3 cell): Leukemia-related transcription factor TEL is negatively regulated through extracellular signal-regulated kinase-induced phosphorylation. Overexpressed TEL becomes phosphorylated in vivo by activated ERK. TEL is also directly phosphorylated in vitro by ERK. The inducible phosphorylation sites are Ser(213) and Ser(257).
- AKT (protein family: AKT1, AKT2, AKT3) down-regulates the activity of GSK3B by phosphorylation at Ser9 (SGRPRTTsFAESCKP).
  Evidence (PMID 23552696; Homo sapiens): Active AKT, a common mediator of cell survival signals induced by radiation through multiple intracellular signaling pathways,11, 12 suppresses apoptosis. AKT positively regulates cyclin D1 expression through inactivation of glycogen synthase kinase 3_ (GSK3_). The AKT-mediated phosphorylation of glycogen synthase kinase 3_ on serine9 decreases its kinase activity for Thr286 of cyclin D1, which inhibits the nuclear export and the cytoplasmic proteasomal degradation of cyclin D1
- MEIS1 (Homeobox protein Meis1) [nuclear factor] down-regulates Differentiation (phenotype) (indirect).
  Evidence (PMID 14701735; Homo sapiens, hematopoietic stem cell): Here we demonstrate that MLL-ENL immortalizes cells mainly through inducing a reversible block on myeloid differentiation that is dependent on upregulation of Hoxa9 and Meis1 and that enforced expression of these two genes is sufficient to substitute for MLL-ENL function.
- MEIS1 [nuclear factor] up-regulates Proliferation (phenotype) (indirect).
  Evidence (PMID 19109563; Homo sapiens, leukemia cell): These results show that MEIS1 expression is important for MLL-rearranged leukemias and suggest that MEIS1 promotes cell-cycle entry.Flow cytometric analysis of PI-stained nuclei showed that Meis1 knockdown led to a cell-cycle arrest in the G0/G1 phase.
- CCND1 (G1/S-specific cyclin-D1) [nuclear factor] up-regulates Proliferation (phenotype) (indirect).
  Evidence (PMID 11731443; Homo sapiens, hepatocyte): Cyclin D1 regulates mitogen-dependent progression through G1 phase in cultured cells, and its overexpression in malignant cells is thought to contribute to autonomous proliferation in vivo.
- HOXA9 (Homeobox protein Hox-A9) [nuclear factor] up-regulates the activity of MEIS1 [nuclear factor] by binding.
  Evidence (PMID 9343407; in vitro; 2): We now show that the Hoxa-9 protein physically interacts with Meis1 proteins. Hox proteins from the other AbdB-like paralogs, Hoxa-10, Hoxa-11, Hoxd-12, and Hoxb-13, also form DNA binding complexes with Meis1b. DNA binding complexes formed by Meis1 with Hox proteins dissociate much more slowly than DNA complexes with Meis1 alone, suggesting that Hox proteins stabilize the interactions of Meis1 proteins with their DNA targets.
- STAT5A (Signal transducer and activator of transcription 5A) [nuclear factor] up-regulates Proliferation (phenotype) (indirect).
  Evidence (PMID 20535135; Homo sapiens, mast cell): Specifically, SCF-induced activation of JAK2 in human mast cells has been shown to activate STAT5 and STAT6. STAT5 contributes to mast cell homeostasis, by mediating proliferation, survival, and mediator release.
  Evidence (PMID 15353555; Homo sapiens, culture condition:CD34+ cell): Here we report that a persistent activation of STAT5A in human CD34+ cells results in enhanced self-renewal. STAT5A drives the expression of a number of proto-oncogenes and cytokines in human CD34+ cells, as well as a number of erythroid-specific genes, favoring erythroid over myeloid differentiation and providing a long-term proliferative advantage for erythroid progenitors.
  Evidence (PMID 10072077; Homo sapiens): Here, we demonstrate that, while lymphoid development is normal, Stat5a/b mutant peripheral T cells are profoundly deficient in proliferation and fail to undergo cell cycle progression or to express genes controlling cell cycle progression
- CEBPA (CCAAT/enhancer-binding protein alpha) [nuclear factor] up-regulates Differentiation (phenotype) (indirect).
  Evidence (PMID 16319681; Homo sapiens, myeloid progenitor cell): The transcription factor C/EBPalpha controls differentiation and proliferation in normal granulopoiesis in a stage-specific manner. Loss of C/EBPalpha function in myeloid cells in vitro and in vivo leads to a block to myeloid differentiation similar to that which is observed in malignant cells from patients with acute myeloid leukemia. The finding of C/EBPalpha alterations in subgroups of acute myeloid leukemia patients suggests a direct link between critically decreased C/EBPalpha function and the development of the disorder.
- CEBPA [nuclear factor] down-regulates SOX4 [nuclear factor] by transcriptional regulation.
  Evidence (PMID 24183681; Homo sapiens): In summary, our data demonstrate that C/EBPα negatively regulates Sox4 transcription via direct DNA-binding.
- NRAS (GTPase NRas) up-regulates the activity of BRAF by binding.
  Evidence (PMID 21779497; Homo sapiens): The raf family of proteins (raf-1, a-raf, and b-raf) is serine/threonine kinases that bind to the effector region of ras-gtp, thus inducing translocation of the protein to the plasma membrane. Once there, raf proteins are activated and phosphorylated by different protein kinases.
- BCL2 (Apoptosis regulator Bcl-2) down-regulates Apoptosis (phenotype) (indirect).
  Evidence (PMID 1286168; Homo sapiens): Bcl-2 functions to inhibit apoptosis in a variety of in vitro and in vivo experiments, suggesting interference with a central mechanism of apoptosis
- GSK3B (Glycogen synthase kinase-3 beta) down-regulates CCND1 [nuclear factor] by phosphorylation at Thr286 (EEVDLACtPTDVRDV).
  Evidence (PMID 16504004; Homo sapiens, breast cancer cell): Phosphorylation of cyclin d1 on a single threonine residue near the carboxyl terminus (thr-286) positively regulates proteasomal degradation of d1. Now, we demonstrate that glycogen synthase kinase-3beta (gsk-3beta) phosphorylates cyclin d1 specifically on thr-286, thereby triggering rapid cyclin d1 turnover now, we demonstrate that glycogen synthase kinase-3beta (gsk-3beta) phosphorylates cyclin d1 specifically on thr-286, thereby triggering rapid cyclin d1 turnover.
- GSK3B destabilizes MYC [nuclear factor] by phosphorylation at Thr58 (KKFELLPtPPLSPSR).
  Evidence (PMID 14563837; Homo sapiens): Conversely, overexpression of gsk-3 alpha or gsk-3 beta enhances thr-58 phosphorylation and ubiquitination of c-myc
- MYC (Myc proto-oncogene protein) [nuclear factor] up-regulates Proliferation (phenotype) (indirect).
  Evidence (PMID 9552384; Homo sapiens): C-myc has emerged as one of the central regulators of mammalian cell proliferation.
- TP53 (Cellular tumor antigen p53) [nuclear factor] down-regulates the activity of BCL2 by binding.
  Evidence (PMID 19007744; Homo sapiens; Cytosolic p53): Mechanistic insights into the mitochondrial function of wtp53 came when it was realized that mitochondrially translocated p53 interacts directly with members of the Bcl-2 family, which are central in governing the induction of mitochondrial outer membrane permeabilization. In response to stress, wtp53 interacts with and neutralizes the anti-apoptotic members Bcl-xL and Bcl-2. This interaction stimulates MOMP and subsequent apoptosis
- TP53 [nuclear factor] up-regulates Apoptosis (phenotype) (indirect).
  Evidence (PMID 24212651; Homo sapiens): P53 is a nuclear transcription factor with a pro-apoptotic function
- ETV6 (Transcription factor ETV6) [nuclear factor] up-regulates Differentiation (phenotype) (indirect).
  Evidence (PMID 15958056; Homo sapiens, UT-7 cell, B-lymphoblastoid cell line): We thus conclude that TEL is also an accelerator for erythroid differentiation upon cytokine stimulation in human hematopoietic cells. We demonstrated in the present study that TEL accelerates erythroid differentiation induced by a physiological cytokine EPO in human leukemia cell line UT-7/GM.
- SOX4 (Transcription factor SOX-4) [nuclear factor] up-regulates Proliferation (phenotype) (indirect).
  Evidence (PMID 24183681; Homo sapiens, acute myeloid leukemia cell): These data demonstrate an HSC cell intrinsic role for Sox4 on proliferation induced by loss of C/EBPα.
- BRAF (Serine/threonine-protein kinase B-raf) up-regulates MEK1/2 (protein family) by phosphorylation.
  Evidence (PMID 8668348; Homo sapiens): We show that, consequently, b-raf interacts with mek-1 and mek-2 with a better affinity than does c-raf-1, thus strengthening the notion that b-raf is a stronger mek activator than c-raf-l.
- MEK1/2 (protein family: MAP2K2, MAP2K1) up-regulates ERK1/2 (protein family) by phosphorylation.
  Evidence (PMID 11971971; Homo sapiens): Mapk1 is phosphorylated by map2k1/mek1 and map2k2/mek2 on thr-185 and tyr-187 in response to external stimuli like insulin or ngf. Both phosphorylations are required for activity.

Genes: AKT1, AKT2, AKT3, BCL2, BRAF, CCND1, CDKN2A, CEBPA, DNMT3A, ETV6, FBXW7, FLT3, GSK3B, HOXA9, MAP2K1, MAP2K2, MAPK1, MAPK3, MEIS1, MYC, NPM1, NRAS, PTPN11, SOX4, STAT5A, TP53